PMP2 (SGD:S000002103)
GO-CAM causal activity model. Organism: Saccharomyces cerevisiae S288C.

Annotated activities:
- PMP2 has enzyme regulator activity; input PMA1; input PMA2 [genetic interaction: PMID 8063750]
- PMP2 acts in positive regulation of ATP-dependent activity (occurs in plasma membrane; input PMA2; input PMA1) [genetic interaction: PMID 8063750]
Other statements:
- PMP2 (located in cell periphery) [high throughput direct assay: PMID 26928762]
- PMP2 (located in fungal-type vacuole membrane) [high throughput direct assay: PMID 26928762]
- PMP2 (located in membrane) [direct assay: PMID 8063750]